Pathway figure: Metabolic reprogramming, caloric restriction and aging
Paper: Metabolic reprogramming, caloric restriction and aging. Rozalyn M. Anderson, et al. Trends Endocrinol Metab. ;21(3):134-141. PMC2831168, F1
Automatic matches of the figure's words to Homo sapiens gene names (unchecked): PPARGC1A, PRKAG2, PRKAB1, PRKAB2, PRKAG3, UCP1, PRKAA1, PRKAA2, PRKAG1

Caption: We propose a model where an AMPK and PGC-1α dependent signaling pathway permits a coordinate shift in fuel utilization in response to systemic input. Mitochondrial fatty acid oxidation is promoted through enhanced expression of genes encoding enzymes involved in β-oxidation and molecules involved in fatty acid transport.
